Organism: Influenza B virus (STRAIN B/MARYLAND/59)
EC: 3.2.1.18
Specific function: Catalyzes the removal of terminal sialic acid residues from viral and cellular glycoconjugates. Cleaves off the terminal sialic acids on the glycosylated HA during virus budding to facilitate virus release. Additionally helps virus spread through the circulation by further removing sialic acids from the cell surface. These cleavages prevent self-aggregation and ensure the efficient spread of the progeny virus from cell to cell. Otherwise, infection would be limited to one round of replication. Described as a receptor-destroying enzyme because it cleaves a terminal sialic acid from the cellular receptors. May facilitate viral invasion of the upper airways by cleaving the sialic acid moieties on the mucin of the airway epithelial cells. Likely to plays a role in the budding process through its association with lipid rafts during intracellular transport. May additionally display a raft-association independent effect on budding. Plays a role in the determination of host range restriction on replication and virulence. Sialidase activity in late endosome/lysosome traffic seems to enhance virus replication.
Domains: Neur (PF00064)

Gene Ontology
Biological process: viral budding from plasma membrane; carbohydrate metabolic process
Cellular component: virion membrane; host cell plasma membrane; integral to membrane
Molecular function: exo-alpha-(2->3)-sialidase activity; exo-alpha-(2->6)-sialidase activity; exo-alpha-(2->8)-sialidase activity; metal ion binding

References
PMID 1695410, PMID 16192481

Protein: Neuraminidase (gene NA, UniProt P16195, HMDBP14305)